# Acads, acyl-CoA dehydrogenase, C-2 to C-3 short chain (Rattus norvegicus)

Lipid-related gene in the LIPID MAPS Proteome Database (LMP012694). Gene ID 64304. UniProt Q6IMX3.

Synonyms: Scad;
Alternate names: short-chain specific acyl-CoA dehydrogenase, mitochondrial; butyryl-CoA dehydrogenase; short-chain acyl-CoA dehydrogenase; short chain acyl-coenzyme A dehydrogenase; acyl-Coenzyme A dehydrogenase, short chain; acetyl-Coenzyme A dehydrogenase, short chain; acyl-Coenzyme A dehydrogenase, C-2 to C-3 short chain;
Map Location: 12q16
Similarity: Belongs to the acyl-CoA dehydrogenase family
KEGG pathways: Butanoate metabolism; Carbon metabolism; Fatty acid degradation; Fatty acid metabolism; Metabolic pathways; Valine, leucine and isoleucine degradation
Reactome pathways: Beta oxidation of butanoyl-CoA to acetyl-CoA; Beta oxidation of hexanoyl-CoA to butanoyl-CoA; Fatty acid, triacylglycerol, and ketone body metabolism; Metabolism; Metabolism of lipids and lipoproteins; Mitochondrial Fatty Acid Beta-Oxidation; mitochondrial fatty acid beta-oxidation of saturated fatty acids
GO function: acyl-CoA dehydrogenase activity (IEA); flavin adenine dinucleotide binding (IEA)
GO component: mitochondrion (IEA); nucleus (IEA)
Domains: Acyl-CoA dehydrogenase, conserved site; Acyl-CoA dehydrogenase/oxidase C-terminal; Acyl-CoA dehydrogenase/oxidase, N-terminal; Acyl-CoA dehydrogenase/oxidase, N-terminal and middle domain; Acyl-CoA oxidase/dehydrogenase, central domain